Kojibiose
KEGG glycan G00404
Also called: a-Kojibiosyldiglyceride; (Glc)2

Properties
  Mass: 342.3
  Composition: (Glc)2
